empagliflozin
Mus musculus, Comparative Toxicogenomics Database, MeSH C570240

Interactions in context:
- empagliflozin inhibits the reaction [Sorafenib results in decreased expression of GPX4 protein] (PMID 38884142)
- empagliflozin inhibits the reaction [Sorafenib results in increased expression of H2AX protein] (PMID 38884142)
- empagliflozin inhibits the reaction [Sorafenib results in increased expression of HMGB1 protein] (PMID 38884142)
- empagliflozin inhibits the reaction [Sorafenib results in increased expression of IL1B protein] (PMID 38884142)
- empagliflozin inhibits the reaction [Sorafenib results in increased expression of IL6 protein] (PMID 38884142)
- empagliflozin inhibits the reaction [Sorafenib results in increased expression of SLC5A2 protein] (PMID 38884142)
- empagliflozin inhibits the reaction [Sorafenib results in decreased expression of SLC7A11 protein] (PMID 38884142)
- empagliflozin inhibits the reaction [Sorafenib results in increased expression of TGFB1 protein] (PMID 38884142)
- empagliflozin inhibits the reaction [Sorafenib results in increased expression of TNF protein] (PMID 38884142)

Effects on cell and tissue processes:
- empagliflozin inhibits the reaction [Sorafenib results in increased apoptotic process], in Myocardium (PMID 38884142)
- empagliflozin inhibits the reaction [Sorafenib results in increased collagen fibril organization], in Heart (PMID 38884142)
- empagliflozin inhibits the reaction [[Sorafenib results in increased DNA modification] which results in increased abundance of 8-Hydroxy-2'-Deoxyguanosine], in Heart (PMID 38884142)
- empagliflozin inhibits the reaction [[Sorafenib affects iron ion homeostasis] which results in increased abundance of Iron], in Myocardium (PMID 38884142)
- empagliflozin inhibits the reaction [[Dietary Fats co-treated with Streptozocin] results in increased lipid droplet formation], in Liver (PMID 36933875)
- empagliflozin inhibits the reaction [Sorafenib results in increased macrophage migration], in Myocardium (PMID 38884142)
